Organism: Homo sapiens
Type: enzyme
Location: Mitochondrion
General function: Involved in calmodulin binding
Specific function: Involved in the assembly of mitochondrial NADH:ubiquinone oxidoreductase complex (complex I). May be involved in cell proliferation and survival of hormone-dependent tumor cells. May be a regulator of breast tumor cell invasion
Domains: UPF0240 (PF06784)

Associated metabolites
NADH

References
PMID 14574404, PMID 14702039, PMID 15489334, PMID 11042152, PMID 19463981, PMID 14871833, PMID 17001319, PMID 18179882

Protein: NADH dehydrogenase [ubiquinone] 1 alpha subcomplex assembly factor 4 (gene NDUFAF4, UniProt Q9P032, HMDBP08888, locus 6q16.1); also called Hormone-regulated proliferation-associated protein of 20 kDa